azadiradione
Homo sapiens, Comparative Toxicogenomics Database, MeSH C479321

Azadiradione results in increased activity of protein:
- CASP3, CASP8, CASP9 (PMID 21381696)

Azadiradione results in increased expression of mRNA:
- HSPA1A (PMID 30309986)
